d(CH2)5[D-Ile2,Val4,Tyr-NH29]AVP
Type: peptide

Targets:
1. V2 receptor [Avpr2] (antagonist; pKi 8.6; rat; PMID 9792651)
2. V2 receptor [AVPR2] (antagonist; pKi 7.3; human; PMID 9792651)